NADPH-dependent methylglyoxal reductase GRE2 (GRE2, YOL151W, UniProt Q12068); also called Genes de respuesta a estres protein 2

Organism: Saccharomyces cerevisiae S288C
EC: 1.1.1.283, 1.1.1.265
Location: Cytoplasm. Nucleus
General function: Involved in catalytic activity
Specific function: Catalyzes the irreversible reduction of the cytotoxic compound methylglyoxal (MG) to (R)-lactaldehyde as an alternative to detoxification of MG by glyoxalase I GLO1. MG is synthesized via a bypath of glycolysis from dihydroxyacetone phosphate and is believed to play a role in cell cycle regulation and stress adaptation

Reactions
Lactaldehyde + NADP <=> Pyruvaldehyde + NADP + hydron
Pyruvaldehyde + NADPH + hydron => NADP + Lactaldehyde

Pathways
Pyruvate metabolism (PW002447); Stress-activated signalling pathways: high osmolarity test 1 (PW002773); Pyruvate metabolism (ec00620)

Metabolites
Acetaldehyde; Lactaldehyde; Pyruvaldehyde; Glycerol; D-Glucose; Gluconic acid; NADPH; NADP; 3-methylbutanal; isoamylol; D-glyceraldehyde; Isopentanol; hydron; Ethanol; gluconate

Gene Ontology
Function: binding; cofactor binding; coenzyme binding; catalytic activity
Process: cellular metabolic process; metabolic process

References
PMID 14562095, PMID 14562106, PMID 16999827, PMID 17322287, PMID 12722185, PMID 10407268, PMID 10347154, PMID 9169874, PMID 3896793, PMID 11401713, PMID 18407956, PMID 9327572, PMID 8553699